ARF3: pathway-derived functional interactions
Reactome functional interaction network. Organism: Homo sapiens.

- ARF3 acts on [catalysis] HTT.
- ARF3 is functionally linked, without direction, to [same complex, shared input] PI4KB.
- ARF3 is functionally linked, without direction, to [same complex] ARFIP2.